NF2/Merlin signaling in a normal meningeal cell vs
Unveiling a Biomarker Signature of Meningioma: The Need for a Panel of Genomic, Epigenetic, Proteomic, and RNA Biomarkers to Advance Diagnosis and Prognosis. Reem Halabi, et al. Cancers (Basel). 2023 Nov;15(22). PMC10670806, F2

NF2/Merlin signaling in a normal meningeal cell vs. Merlin-deficient meningioma cell. Merlin is an effective inhibitor of major signaling pathways that lead to cell proliferation, protein synthesis, and angiogenesis. In a normal meningeal arachnoid cap cell, the NF2 gene encodes for Merlin. Merlin is a cytoskeletal protein that interacts and complexes with integrin 3, receptor tyrosine kinases (RTKs), and β-catenin to inhibit mTOR signaling pathway, MAPK pathway, and WNT pathway, among others. Merlin inhibits downstream effectors of these pathways including RAS, PI3K, AKT, mTOR, and β-catenin. Additionally, Merlin interferes with the translocation of β-catenin into the nucleus, inhibiting canonical WNT signaling. Merlin also inhibits transcription factors YAP/TAZ and TEA by interacting with components of the Hippo pathway. Loss of Merlin function to NF2 mutations, such as in meningiomas, activates these pathways (indicated by arrows) and leads to cell proliferation, protein synthesis, and angiogenesis, contributing to meningioma incidence and progression

Candidate Homo sapiens genes, from OCR of the figure and alias matching: CTAA1, LNPEP, SERPINB6, HACD1, CAP1, SORBS1, BRD4, CAP2, ERBB2, YAP1, TAFAZZIN, WWTR1, TEAD1, TEAD2, TEAD3, TEAD4, AKT1, AKT2, AKT3, MAPKAP1, MTOR, RICTOR, MLST8, MAPK1, MAPK3, MAPK11, MAPK12, MAPK13, MAPK14, MAPK8, MAPK9, MAPK10, AXL, CCN2, SNRPN, PIK3CA, PIK3CB, PIK3CD, PIK3CG, PIK3R3, PIK3R4, PIK3R5, PIK3R6, PIK3R1, PIK3R2, CTNNB1, CCND1, CCND2, CCND3
